AMP biosynthesis via salvage pathway in Alkaliphilus oremlandii (strain OhILAs) (Clostridium oremlandii (strain OhILAs))

Class: Purine metabolism

Sub-pathway: AMP from ADP
Step 1 of 1: Adenylate kinase, gene adk (Clos_0513), UniProt A8MLG1, EC 2.7.4.3
  AMP + ATP = 2 ADP [RHEA:12973]
  Location: Cytoplasm
  Function: Catalyzes the reversible transfer of the terminal phosphate group between ATP and AMP. Plays an important role in cellular energy homeostasis and in adenine nucleotide metabolism.
  Evidence for the pathway: by sequence model

Sub-pathway: AMP from adenine
Step 1 of 1: Adenine phosphoribosyltransferase, gene apt (Clos_1715), UniProt A8MGN2, EC 2.4.2.7
  AMP + diphosphate = 5-phospho-alpha-D-ribose 1-diphosphate + adenine [RHEA:16609]
  Location: Cytoplasm
  Evidence for the pathway: by sequence model
